[phosphatase 2A protein]-C-terminal L-leucine (cpd42245) in ModelSEED biochemistry

Formed in:
- H2O + [phosphatase 2A protein]-C-terminal L-leucine methyl ester <=> H+ + Methanol + [phosphatase 2A protein]-C-terminal L-leucine (rxn52648)
Consumed in:
- S-Adenosyl-L-methionine + [phosphatase 2A protein]-C-terminal L-leucine <=> S-Adenosyl-homocysteine + [phosphatase 2A protein]-C-terminal L-leucine methyl ester (rxn52647)